Transcription factor: FOXS1 (forkhead box S1)
Species: Homo sapiens
Database: CollecTRI
Content: signed transcription factor to target gene interactions collected from curated and text-mined resources

Repressed targets (3):
- FASLG (Fas ligand): GOA, SIGNOR; PMID 18288644
- FOXO3 (forkhead box O3): SIGNOR; PMID 18288644
- FOXO4 (forkhead box O4): SIGNOR; PMID 18288644
